Organism: Coprothermobacter proteolyticus (strain ATCC 35245 / DSM 5265 / OCM 4 / BT)

Sub-pathway: D-glyceraldehyde 3-phosphate and beta-D-fructose 6-phosphate from D-ribose 5-phosphate and D-xylulose 5-phosphate (non-oxidative stage)
Step 2 of 3: Transaldolase, gene tal (COPRO5265_1242), UniProt B5Y9V1, EC 2.2.1.2
  D-sedoheptulose 7-phosphate + D-glyceraldehyde 3-phosphate = D-erythrose 4-phosphate + beta-D-fructose 6-phosphate [RHEA:17053]
  Location: Cytoplasm
  Evidence for the pathway: by sequence model

Pathway: pentose phosphate pathway (carbohydrate degradation) in Coprothermobacter proteolyticus (strain ATCC 35245 / DSM 5265 / OCM 4 / BT).
